Automatic matches of the figure's words to Homo sapiens gene names (unchecked): TLR2, AIM2, TLR9, INA, MYD88, TRAF2, NLRP3, GBP1, GBP5, GBP2, GBP7, GBP3, IRF7, TRAK1

Caption: Overview of innate immune signals during Brucella infection. Brucella-associated molecular patterns can be detected by PRRs. TLR2 is activated by the lipidated Brucella OMPs L-Omp16 and L-Omp19, while TLR4 activation is induced by LPS, Brucella lumazine synthase (BLS), and unlipidated U-Omp16. TLR9 is activated by Brucella DNA. TLR activation triggers intracellular signaling via the MyD88-IRAK-4 and TRIF-TRAF3 pathways, leading to the activation of NF-κB, MAPK, IRF3, and IRF7, and the production of inflammatory cytokines and IFN-α/β. Brucella-derived BtpA/Btp1/TcpB may interfere with the TLR signaling pathways through its targeting of TLR2 and TLR4, impacting their downstream signaling processes. Cytoplasmic sensors also participate in the recognition of Brucella DNA, which activates cGAS. Additionally, STING responds to Brucella-released c-di-GMP, leading to IFN-β production via STING and IRF3 activation. Autocrine IFN-α/β engages IFNAR, triggering JAK-STAT1-IRF9 signaling, and upregulating ISG transcription to produce proteins including Mx, OAS, PKR, and ISG15. Activation of IFNAR significantly upregulates the expression of guanylate-binding proteins (GBPs) 1–3, 5, and 7. These GBPs promote the rupture of BCVs, leading to the release of components such as c-di-GMP, genomic DNA (gDNA), and LPS. The released gDNA activates the AIM2 inflammasome through the cooperative action of GBP5 and GBP2, while LPS triggers the non-canonical inflammasome pathway via GBP5. Together, these processes contribute to the production of proinflammatory cytokines such as IL-1β. Other cytoplasmic receptors can also be activated: (1) VceC, an effector protein produced by Brucella, activates the UPR, recruits TRAF2 onto the ER, and triggers the NOD1/2-RIP2-NF-κB pathway for cytokine production; (2) Absent in melanoma 2 (AIM2), which responds to Brucella gDNA; and (3) NLRP3, which is activated by Brucella-associated DAMPs (e.g., K+ efflux, ROS, and cathepsin B). Activation of the AIM2 and NLRP3 inflammasomes results in the release of pro-inflammatory cytokines, which may trigger pyroptosis. AIM2 and NLRP3 inflammasomes activation leads to caspase-1 activation, which simultaneously induces pyroptosis and promotes cytokine maturation
Paper: Beyond survival to domination: Brucella’s multilayered strategies for evading host immune responses. Zhimeng Wei, et al. Front Microbiol. 2025;16(NA). PMC12213604, F2
Pathway figure: Innate immune signals during Brucella infection
